# PRAP1 (proline rich acidic protein 1)

Organism: Homo sapiens
Source: CollecTRI2
Regulator class: DNA-binding transcription factor
Content: signed links from curated resources and from text mining of abstracts (ExTRI2); counts in brackets are statements of an increase or a decrease

Activated targets (17):
- MMP9 (matrix metallopeptidase 9): ExTRI2 (4 up, 0 down); PMID 11262189, 33402468, 19330806
- FOXO1 (forkhead box O1): ExTRI2; PMID 20805979
- ANG (angiogenin): ExTRI2 (3 up, 0 down); PMID 20805979
- MMP2 (matrix metallopeptidase 2): ExTRI2; PMID 33402468
- ANTXR1 (ANTXR cell adhesion molecule 1): ExTRI2; PMID 30241478
- ANGPT1 (angiopoietin 1): ExTRI2 (2 up, 0 down); PMID 20805979
- VEGFA (vascular endothelial growth factor A): ExTRI2; PMID 19330806
- ABCB1 (ATP binding cassette subfamily B member 1): ExTRI2; PMID 37325046
- CSF2 (colony stimulating factor 2): ExTRI2 (2 up, 0 down); PMID 22177802
- PLAUR (plasminogen activator, urokinase receptor): ExTRI2; PMID 17319000
- NOTCH1 (notch receptor 1): ExTRI2 (2 up, 0 down); PMID 22004682
- TMPRSS2 (transmembrane serine protease 2): ExTRI2; PMID 9494503
- EIF2AK3 (eukaryotic translation initiation factor 2 alpha kinase 3): ExTRI2; PMID 16804563
- ABCC1 (ATP binding cassette subfamily C member 1 (ABCC1 blood group)): ExTRI2; PMID 37325046
- SLC7A11 (solute carrier family 7 member 11): ExTRI2; PMID 35978266
- EGFR (epidermal growth factor receptor): ExTRI2; PMID 30241478
- GPX4 (glutathione peroxidase 4): ExTRI2; PMID 35978266

Repressed targets (10):
- CDC25A (cell division cycle 25A): ExTRI2; PMID 31558421
- FOXM1 (forkhead box M1): ExTRI2; PMID 19813088
- ABCB6 (ATP binding cassette subfamily B member 6 (LAN blood group)): ExTRI2; PMID 32263872
- CDK2 (cyclin dependent kinase 2): ExTRI2; PMID 31558421
- MAD1L1 (mitotic arrest deficient 1 like 1): ExTRI2 (1 up, 2 down); PMID 24374861, 37325046
- CCND1 (cyclin D1): ExTRI2; PMID 31558421
- HPF1 (histone PARylation factor 1): ExTRI2; PMID 38192816
- CPA1 (carboxypeptidase A1): ExTRI2; PMID 9367373
- TIMP1 (TIMP metallopeptidase inhibitor 1): ExTRI2 (0 up, 2 down); PMID 22177802
- ZEB1 (zinc finger E-box binding homeobox 1): ExTRI2; PMID 35978266

Targets with no sign in the literature, given a positive sign by the database's default rules (6):
- CUL1 (cullin 1): ExTRI2; PMID 29886035
- ISG15 (ISG15 ubiquitin like modifier): ExTRI2; PMID 29886035
- LYN (LYN proto-oncogene, Src family tyrosine kinase): ExTRI2; PMID 29886035
- MDM2 (MDM2 proto-oncogene): ExTRI2; PMID 29886035
- SERPINE1 (serpin family E member 1): ExTRI2; PMID 30278155
- YWHAB (tyrosine 3-monooxygenase/tryptophan 5-monooxygenase activation protein beta): ExTRI2; PMID 29886035
